THAP8
Organism: Homo sapiens
Identifier: Q8NA92
Protein name: THAP domain-containing protein 8

Regulation collected from pathway and interaction resources:
Binding partners, no direction known: DYNLL1 [HPRD, SPIKE; PMID 16169070]; SETDB1 [HPRD, SPIKE; PMID 16169070]; TP53 [HPRD, SPIKE; PMID 16169070, 16713569]

Intercellular roles and location: intracellular